Curated chemical-gene interactions, Comparative Toxicogenomics Database
Organism: Takifugu rubripes

Interactions in context:
- APP protein binds to and results in increased susceptibility to the compound (PMID 11784781)

Compound: Copper (MeSH D003300)
